# ykzB-ykoL

Organism: Bacillus subtilis 168
Source: DBTBS 4.1

Genes
Genes Synonyms Direction Genome position Function COG ID
ykzB
+ 1397938..1398093

 
ykoL
+ 1398181..1398363

 

Operon evidence: primer extension experiments for both genes
Reference: Robichon D, et al. (2000)

Promoters

Binding factor Regulation Location Absolute position Binding seq.(cis-element) Experimental evidence
unknown Promoter -42:+8 1397867..1397916 AAGAATAATGCGTAACACCCAAGCGCGTTTTATCCTTTATGTAACGAATC Robichon D, et al. (2000): PE
TnrA Positive -57:-41 1397851..1397867 CGGAAGAAAAATTAACA Robichon D, et al. (2000): PE DB DP
PhoP Positive -72:-13 1398081..1398140 AAAATCTTCGTAAACATAAATTCTTTACATTAGATTCATACCACGTTCATTTAAAAAGAG Robichon D, et al. (2000): RG PE
Pragai Z, et al. (2004): FT GS
Abdel-Fattah WR, et al. (2005): RO
SigA Promoter -39:+5 1398114..1398157 ATTCATACCACGTTCATTTAAAAAGAGTATCTTTTGTATAGGAT Robichon D, et al. (2000): NB PE

Terminator

Terminator sequence Absolute position Position from stop codon Free energy [kcal/mol] Downstream of
AATTATCCTTATACAAGATAATGTATAAGGATTTTTTTGCTTTTAG
     >>>>>>>>>>      <<<<<<<<<<
1398348..1398373
-15..10
-14.1
ykoL
